2-Amino-5-oxocyclohex-1-enecarbonyl-CoA + 2 H2O <=> 1,4-Cyclohexanedione + Ammonia + CO2 + CoA
KEGG reaction R05546

Equation
2-Amino-5-oxocyclohex-1-enecarbonyl-CoA + 2 H2O <=> 1,4-Cyclohexanedione + Ammonia + CO2 + CoA

Compounds
- H2O (C00001, H2O)
- CoA (C00010, C21H36N7O16P3S)
- CO2 (C00011, CO2)
- Ammonia (C00014, NH3)
- 2-Amino-5-oxocyclohex-1-enecarbonyl-CoA (C05165, C28H43N8O18P3S)
- 1,4-Cyclohexanedione (C08063, C6H8O2)

Substrate-product pairs
- CoA / 2-Amino-5-oxocyclohex-1-enecarbonyl-CoA (RC00004)
- 2-Amino-5-oxocyclohex-1-enecarbonyl-CoA / 1,4-Cyclohexanedione (RC01417)

Pathways
- Aminobenzoate degradation (map00627)
- Microbial metabolism in diverse environments (map01120)

Comment
- non-enzymatic
- following after R03998 or R03999 (ec 1.14.13.40)

References
- Langkau B et al. 2-Aminobenzoyl-CoA monooxygenase/reductase, a novel type of flavoenzyme. Identification of the reaction products. Eur J Biochem 191:365-71 (1990) PMID:2384085
